# The Plasmodium Translocon of Exported proteins (PTEX) Family (TC 3.A.26)

Transporter Classification Database family. Class 3: Primary Active Transporters; subclass 3.A: P-P-bond-hydrolysis-driven transporters. Superfamily: ATP-dependent Clp Protease (Clp) Superfamily.

Protein export is central for the survival and virulence of intracellular Plasmodium falciparum blood stage parasites. To reach the host cell, exported proteins cross the parasite plasma membrane (PPM) and the parasite-enclosing parasitophorous vacuole membrane (PVM), a process that requires unfolding, suggestive of protein translocation. Components of a proposed translocon at the PVM termed PTEX are essential in this phase of export, but questions have been raised about its proposed membrane pore component EXP2 for which little functional data are available in P. falciparum. It is also unclear how PTEX mediates trafficking of both soluble and transmembrane proteins. Taking advantage of conditionally foldable domains, Mesén-Ramírez et al. 2016 dissected the translocation events in the parasite periphery, showing that two successive translocation steps are needed for the export of transmembrane proteins, one at the PPM and one at the PVM. Depending on the length of the C-terminus of the exported substrate, these steps occur by transient interaction of the PPM and PVM translocon, similar to the situation for protein transport across mitochondrial membranes. Constructs of exported proteins remained arrested in the process of being translocated across the PVM. This clogged the translocation pore, prevented the export of all types of exported proteins and, as a result, inhibited parasite growth. The substrates stuck in translocation were found in a complex with the proposed PTEX membrane pore component EXP2, suggesting a role of this protein in translocation. These data provided evidence that EXP2 is part of a translocating entity, suggesting that PTEX has translocation activity and provide a mechanistic framework for the transport of soluble as well as transmembrane proteins from the parasite boundary into the host cell (Mesén-Ramírez et al. 2016).

Caseinolytic chaperones and proteases (Clp) belong to the AAA+ protein superfamily and are part of the protein quality control machinery in cells. P. falciparum, the causative agent of malaria, has evolved an elaborate network of Clp proteins including two distinct ClpB ATPases, ClpB1 and ClpB2, involved in different aspects of parasitic proteostasis. ClpB1 is present in the apicoplast, a parasite-specific and plastid-like organelle hosting various metabolic pathways necessary for parasite growth. ClpB2 localizes to the parasitophorous vacuole membrane where it drives protein export as core subunit of the parasite-derived protein secretion complex, PTEX. ClpB proteins function as unfoldases and disaggregases and share a common architecture consisting of four domains - a variable N-terminal domain that binds different protein substrates, followed by two highly conserved catalytic ATPase domains, and a C-terminal domain. AhYoung et al. 2015 reported and compared the first crystal structures of the N terminal domains of ClpB1 and ClpB2 and analyzed their molecular surfaces. Solution scattering analysis of the N domain of ClpB2 showed that the average solution conformation is similar to the crystalline structure. These structures represent the first step towards the characterization of these two malarial chaperones and the reconstitution of the entire PTEX complex.

Plasmodium falciparum requires the Plasmodium translocon of exported proteins (PTEX) to proliferate in human red blood cells. During the blood stages of malaria, several hundred parasite-encoded proteins are exported from the parasite into the cytosol of red blood cells. PTEX is the translocon for protein export and comprises 5 proteins: EXP2, PTEX150, PTEX88, Hsp101 and TRX2 (Hakamada et al. 2016). Among them, EXP2 constitutes the transmembrane pore, whereas the other components play roles in substrate protein unfolding or providing a driving force. Hakamada et al. 2016 expressed and characterized the membrane-associated component EXP2 (one (or possibly two) N-terminal α-helical TMSs plus 6 - 8 transmembrane β strands. EXP2 formed pores in bilayer lipid membranes with an inner pore diameter of about 3.5 nm based on electron microscopy images and channel currents. The pore comprises approximately 10-12 EXP2 subunits (Hakamada et al. 2016). The PTEX translocon is believed to be responsible for the membrane insertion of the RhopH complex (TC# 1.A.91.1.1) into the erythrocyte membrane (Schureck et al. 2021).

The Plasmodium translocon exports proteins (PTEX) into human red blood cells. During the blood stages of malaria, several hundred parasite-encoded proteins are exported from the parasite into the cytosol of red blood cells. PTEX is the translocon for protein export and comprises 5 proteins with EXP2 constituting the transmembrane pore, whereas the other components may play roles in unfolding the luggage proteins or providing the driving force. Hakamada et al. 2017 expressed and characterized EXP2. Expression of EXP2 is lethal to E. coli. EXP2 forms pores in bilayer lipid membranes, with the inner diameter estimated to be approximately 3.5 nm based on electron microscopy images and channel currents. From this size and the molecular mass as determined by size exclusion chromatography and blue native polyacrylamide gel electrophoresis, it was determined that the pore comprises approximately 10-12 EXP2 subunit (Hakamada et al. 2017).

Plasmodium exported proteins must cross the parasite plasma membrane (PPM) and the parasitophorous vacuolar membrane (PVM), encasing the parasite, to access the host cell. Crossing the PVM requires protein unfolding and passage through PTEX. Matthews et al. 2019 provided direct evidence that heat shock protein 101 (HSP101) unfolds proteins for translocation across the PVM by creating transgenic Plasmodium parasites in which the unfoldase and translocation functions of HSP101 have become uncoupled. While these parasites can export native proteins, they are unable to translocate soluble, tightly folded reporter proteins bearing the Plasmodium export element (PEXEL) across the PVM into host erythrocytes. In contrast, an identical PEXEL reporter protein harboring a transmembrane domain could be exported, suggesting that a prior unfolding step occurs at the PPM. These results demonstrate that the export of parasite proteins is dependent on how these proteins are presented to the secretory pathway before they reach PTEX as well as their folded status. Accordingly, only tightly folded soluble proteins secreted into the vacuolar space, and not proteins containing transmembrane domains or the majority of erythrocyte-stage exported proteins, have an absolute requirement for the full unfoldase activity of HSP101 to be exported.

The Plasmodium parasites that cause malaria export hundreds of proteins into their host red blood cell (RBC). These exported proteins drastically alter the structural and functional properties of the RBC and play critical roles in parasite virulence and survival. To access the RBC cytoplasm, parasite proteins must pass through the Plasmodium translocon of exported proteins (PTEX) located at the membrane interfacing the parasite and host cell. HSP101 serves to unfold protein cargo requiring translocation.Moreover, addition of a transmembrane domain to soluble cargo influences its ability to be translocated by parasites in which the HSP101 motor and unfolding activities have become uncoupled. Thus, proteins with transmembrane domains use an alternative unfolding pathway prior to PTEX to facilitate export (Matthews et al. 2019). Although many exported proteins traverse the parasite secretory pathway as typical soluble or membrane proteins, some exported proteins that are ER-targeted by a transmembrane segment-like, internal, non-cleaved hydrophobic segment, do not integrate into the ER membrane, and form an ER-lumenal species that is a productive export intermediate (Levray et al. 2023). Trafficking of the exported Plasmodium protein, Pf332, differs from that of canonical eukaryotic soluble-secreted and transmembrane proteins. Pf332 is initially ER-targeted by an internal hydrophobic sequence that unlike a signal peptide, is not proteolytically removed, and unlike a transmembrane segment, does not span the ER membrane. This represents a novel means, not seen in typical membrane proteins found in model systems, by which exported transmembrane-like proteins can be targeted and trafficked within the lumen of the secretory pathway (Levray et al. 2023).